RTP Type J
Class: catalytic receptor
Family: Receptor tyrosine phosphatase (RTP) family
Genes: human PTPRJ; mouse Ptprj; rat Ptprj

Ligands:
- QM107 (activator, binding; human)